Organism: Pseudomonas fluorescens

Member: Probable phospho-2-dehydro-3-deoxyheptonate aldolase, gene phzC, UniProt Q51789, EC 2.5.1.54
  D-erythrose 4-phosphate + phosphoenolpyruvate + H2O = 7-phospho-2-dehydro-3-deoxy-D-arabino-heptonate + phosphate [RHEA:14717]
Member: Phenazine biosynthesis protein PhzD, gene phzD, UniProt Q51790, EC 3.3.2.15
  (2S)-2-amino-4-deoxychorismate + H2O = (5S,6S)-6-amino-5-hydroxycyclohexa-1,3-diene-1-carboxyate + pyruvate [RHEA:49456] PMID:21454481
  Evidence for the pathway: curator inference (PMID:9573209)
Member: Anthranilate synthase, phenazine specific, gene phzE, UniProt Q51791, EC 4.1.3.27
  chorismate + L-glutamine = anthranilate + pyruvate + L-glutamate + H(+) [RHEA:21732]
Member: Trans-2,3-dihydro-3-hydroxyanthranilate isomerase, gene phzF, UniProt Q51792, EC 5.3.3.17
  (5S,6S)-6-amino-5-hydroxycyclohexa-1,3-diene-1-carboxyate = (1R,6S)-6-amino-5-oxocyclohex-2-ene-1-carboxylate [RHEA:28182] PMID:15449932, PMID:15545603, PMID:19053436
  Function: Isomerase that catalyzes the condensation of two molecules of trans-2,3-dihydro-3-hydroxyanthranilic acid (DHHA) into the phenazine ring system. The final product is not yet known.
Member: Dihydrophenazinedicarboxylate synthase, gene phzG, UniProt Q51793, EC 1.10.3.16
  (1R,6R)-1,4,5,5a,6,9-hexahydrophenazine-1,6-dicarboxylate + O2 => (1R,10aS)-1,4,10,10a-tetrahydrophenazine-1,6-dicarboxylate + H2O2 [RHEA:49888] PMID:23897464
  (1R,10aS)-1,4,10,10a-tetrahydrophenazine-1,6-dicarboxylate + O2 => (5aS)-5,5a-dihydrophenazine-1,6-dicarboxylate + H2O2 [RHEA:49892] PMID:23897464
  (1R,10aS)-1,4,10,10a-tetrahydrophenazine-1-carboxylate + O2 => (10aS)-10,10a-dihydrophenazine-1-carboxylate + H2O2 [RHEA:49940] PMID:23897464
  (1R)-1,4,5,10-tetrahydrophenazine-1-carboxylate + O2 => (10aS)-10,10a-dihydrophenazine-1-carboxylate + H2O2 [RHEA:49948] PMID:23897464
  Cofactors: FMN
  Function: Involved in the biosynthesis of the antibiotic phenazine, a nitrogen-containing heterocyclic molecule having important roles in virulence, competition and biological control (PubMed:23897464, PubMed:9573209). Catalyzes several oxidations in the terminal steps of core phenazine biosynthesis. It oxidizes both hexahydrophenazine-1,6-dicarboxylic acid (HHPDC) and tetrahydrophenazine-1-carboxylic acid (THPCA) and thereby contributes to the generation of both phenazine-1,6-dicarboxylic acid (PDC) and phenazine-1-carboxylic acid (PCA). It synthesizes phenazines in their reduced form, which are the likely end products in vivo (PubMed:23897464).
  Evidence for the pathway: experimental (PMID:23897464, PMID:9573209)

Pathway: phenazine biosynthesis (antibiotic biosynthesis) in Pseudomonas fluorescens.
